Pathway figure: Overview of the molecular pathways involved in autophagy and its impact on pancreatic cancer metabolism
Paper: Molecular Pathways Controlling Autophagy in Pancreatic Cancer. Maria New, et al. Front Oncol. 2017;7:28. PMC5334363, F2

Caption: Overview of the molecular pathways involved in autophagy and its impact on pancreatic cancer metabolism. Constitutive nuclear import of MiT/TFE proteins by importin-8 (IPO8) upregulates the autophagic-lysosomal machinery in pancreatic ductal adenocarcinoma (PDAC) (). Autophagy fuels the TCA cycle by amino acid production, shifting the usage of glucose from glycolysis to Ser/Gly biosynthesis (). This mechanism is further strengthened by pancreatic stellate cells (PSCs) secreting alanine upon autophagy stimulation by unknown PDAC factors (). Furthermore, the necessity for palmitate feeding oxidative phosphorylation is upregulated in PDAC. Citrate, produced during the TCA cycle, is used for fatty acid biosynthesis, leading to lipid droplet formation and microlipophagy (). This process, together with the macropinocytotic uptake of extracellular proteins, amplifies the autophagic system in PDAC (, ). Arrows and names in bold mark an upregulated pathway in PDAC.
